Regulon: sucA regulon
Species: Burkholderia xenovorans LB400
Database: RegPrecise 3
Biological process: Tricarboxylic acid cycle
Regulator family: RF01070
Regulog: sucA - Burkholderia
Regulator type: RNA regulatory element
Size: 3 genes in 1 operons
Method: comparative genomics reconstruction; positions are relative to the first gene's start codon

Regulated operons:
Operon sucA-sucB-lpdA
  Element: CGCAATCCGCTAAAC... at -87 (score 81.6)
  sucA (Bxe_A2812): 2-oxoglutarate dehydrogenase E1 component (EC 1.2.4.2)
  sucB (Bxe_A2811): Dihydrolipoamide succinyltransferase component (E2) of 2-oxoglutarate dehydrogenase complex (EC 2.3.1.61)
  lpdA (Bxe_A2810): Dihydrolipoamide dehydrogenase of 2-oxoglutarate dehydrogenase (EC 1.8.1.4)
